MIBiG BGC0002310: birimositide

Organism: Streptomyces rimosus subsp. rimosus (NCBI taxon 132474)
Biosynthetic class: ribosomal, RiPP
Locus: MT037000.1, positions 1-11040
Annotation: completeness unknown, quality questionable, entry retired (BGC002110).

Compounds
birimositide

References: PMID 32493223